cytochrome c nitrite reductase (Cytochrome c-552, nrfA, UniProt P0ABK9)

Organism: Escherichia coli K-12
EC: 1.7.2.2

Function
Involved in nitrogen compound metabolic process. Plays a role in nitrite reduction.

Reactions catalysed
Nitrite + 6 ferrocytochrome c + 7 Hydrogen Ion <=> Ammonia + 6 ferricytochrome c + 2 Water

Reactions it takes part in
Nitrate + cytochrome c nitrite reductase <=> Nitrite + cytochrome c nitrite reductase + Water; catalysed by Nitrate Reductase
Hydroxylamine + cytochrome c nitrite reductase <=> Ammonia + Water + cytochrome c nitrite reductase; catalysed by hydroxylamine reductase
Phenylpyruvic acid + Ammonia + cytochrome c nitrite reductase <=>  D-phenylalanine + Water + cytochrome c nitrite reductase; catalysed by D-amino acid dehydrogenase